# mig-1
Organism: Caenorhabditis elegans

Ligands in cell-cell communication lists:
1. cwn-1 (Protein Wnt-1): listed by Armingol 2022; Wnt signaling; secreted; Wnt to Frizzled; literature supported
2. cwn-2 (Protein Wnt-2): listed by Armingol 2022; Wnt signaling; secreted; Wnt to Frizzled; literature supported
3. egl-20: listed by Armingol 2022; Wnt signaling; secreted; Wnt to Frizzled; literature supported
4. lin-44 (Abnormal cell lineage protein 44): listed by Armingol 2022; Wnt signaling; secreted; Wnt to Frizzled; literature supported
5. mom-2 (Protein mom-2): listed by Armingol 2022; Wnt signaling; secreted; Wnt to Frizzled; literature supported
6. sfrp-1: listed by Armingol 2022; Wnt signaling; secreted; Represses activity of cwn-1 and cwn-2 to Frizzled; literature supported